Pathway figure: Illustrative experimental design
Paper: Treatment of in vitro-Matured Bovine Oocytes With Tauroursodeoxycholic Acid Modulates the Oxidative Stress Signaling Pathway. Elisa Mariano Pioltine, et al. Front Cell Dev Biol. 2021;9:623852. PMC7933469, F1

Caption: Illustrative experimental design. IVM, in vitro maturation; IVF, in vitro fertilization; IVC, in vitro culture; IO, immature oocyte; MO, mature oocyte; PZ, presumptive zygote; BL, blastocyst and hatched blastocyst.
